MNXR191482: RXN-11423.c

Reaction: (Z)-1-(glutathion-S-yl)-N-hydroxy-omega-(methylsulfanyl)pentan-1-imine (MNXM10338) + H2O (WATER) = 5-methylthiopentanonitrile oxide (MNXM1104996) + glutathione (MNXM490899)
Mass and charge balanced.

The same reaction in each source database:
- ModelSEED rxn21812 (RXN-11423.c): GSH + H+ + 5-methylthiopentanonitrile oxide = H2O + 5-methylthiopentylhydroximoyl-glutathione
